SynGO synapse annotation of Glra2
GO-CAM causal activity model. Organism: Mus musculus.
Rationale: Figure 2 and Table 3: Active neonatal MSNs from GlyRα2KO mice (P6-7) have slower rates of spontaneous firing and altered properties of evoked action potentials. To explain the decreased spontaneous firing frequency and accommodation current in GlyRα2KOs, an individual AP analysis was performed (Figure 2G). Both the amplitude and duration of APs in spontaneously active GlyRα2KO cells were severely affected. In GlyRα2KO DS MSNs, the AP half-width is higher (Figure 2H, 3.20 ± 0.43 ms) as compared to WT DS MSNs (2.05 ± 0.08 ms; p < 0.05). This was accompanied by significant changes in the rise and decay rates (Table 3). The amplitude of the APS differed significantly when comparing "active" KO and WT cells (Figure 2I). Figure 4-5: Functional glutamatergic innervation of MSNs is decreased in GlyRα2KO mice but not the number of glutamatergic synaptic contacts on MSNs. Figure 6: AMPA/NMDA ratio, but not paired-pulse facilitation is reduced in MSNs of adult GlyRα2KO mice.. Experimental description: C57Bl/6 (both genders) and GlyR α2 subunit knockout mice (WTs and GlyRα2KOs, males) of specific ages were used in the study. GlyRα2KOs were initially generated in the laboratory of Prof. Harvey and Prof. T. N. Dear by deletion of the exon 7 of Glra2. GlyRα2KOs were fully back-crossed to C57Bl/6 background and genotyped as described previously (Avila et al., 2013a; D'Angelo et al., 1995).

Annotated activities:
1. activity of Glra2 [knockout, patch-clamp recording, pharmacological assay: PMID 30374290]
   part of: modulation of chemical synaptic transmission (occurs in striatum) [PMID 30374290]

Gene products: Glra2